ciproxifan
Rattus norvegicus, Comparative Toxicogenomics Database, MeSH C115705

Ciproxifan results in decreased activity of protein:
- Hrh3 (PMID 21276809)

Interactions in context:
- ciproxifan binds to and results in decreased activity of HRH3 protein (PMID 11956952)
- ciproxifan inhibits the reaction [[imetit results in increased activity of HRH3 protein] inhibits the reaction [Colforsin results in increased abundance of Cyclic AMP]] (PMID 21276809)
- ciproxifan inhibits the reaction [4-Aminopyridine results in increased phosphorylation of MAPK1 protein] (PMID 28132918)
- ciproxifan inhibits the reaction [4-Aminopyridine results in increased phosphorylation of MAPK3 protein] (PMID 28132918)
- ciproxifan inhibits the reaction [Histamine results in increased expression of NTF3 protein] (PMID 21276809)
- [Pyrilamine co-treated with Famotidine co-treated with ciproxifan] inhibits the reaction [Histamine results in increased expression of NTF3 protein] (PMID 21276809)
- ciproxifan inhibits the reaction [4-Aminopyridine results in increased expression of SYN1 protein modified form] (PMID 28132918)

Effects on cell and tissue processes:
- ciproxifan inhibits the reaction [4-Aminopyridine results in increased positive regulation of cytosolic calcium ion concentration], in Hippocampus, Synaptosomes (PMID 28132918)
- ciproxifan inhibits the reaction [4-(1H-imidazol-4-ylmethyl)piperidine promotes the reaction [4-Aminopyridine results in increased positive regulation of glutamate secretion, neurotransmission]], in Hippocampus, Synaptosomes (PMID 28132918)
- ciproxifan inhibits the reaction [4-Aminopyridine results in increased positive regulation of glutamate secretion, neurotransmission], in Hippocampus, Synaptosomes (PMID 28132918)
- ciproxifan promotes the reaction [CGP 37157 inhibits the reaction [4-Aminopyridine results in increased positive regulation of glutamate secretion, neurotransmission]], in Hippocampus, Synaptosomes (PMID 28132918)
- ciproxifan promotes the reaction [Dantrolene inhibits the reaction [4-Aminopyridine results in increased positive regulation of glutamate secretion, neurotransmission]], in Hippocampus, Synaptosomes (PMID 28132918)
- Pertussis Toxin inhibits the reaction [ciproxifan inhibits the reaction [4-Aminopyridine results in increased positive regulation of glutamate secretion, neurotransmission]], in Hippocampus, Synaptosomes (PMID 28132918)
- ciproxifan inhibits the reaction [4-Aminopyridine results in increased positive regulation of mini excitatory postsynaptic potential], in Hippocampus (PMID 28132918)
